dihydroarteannuic acid (cpd24793) in ModelSEED biochemistry

formula C15H23O2, charge -1, mass 236.0; SMILES CC1=C[C@H]2[C@@H](CC1)[C@H](C)CC[C@H]2[C@@H](C)C(=O)[O-]; InChIKey JYGAZEJXUVDYHI-DGTMBMJNSA-M

Synonyms: (11R)-dihydroartemisinate; (2R)-2-[(1R,4R,4aS,8aS)-4,7-dimethyl-1,2,3,4,4a,5,6,8a-octahydronaphthalen-1-yl]propanoate; dihydroartemisinate; dihydroartemisinic acid

MetaCyc CPD-7559; ChEBI 143905

Formed in:
- H2O + NADP + (11R)-dihydroartemisinic aldehyde => NADPH + 2 H+ + dihydroarteannuic acid (rxn24584, EC 1.2.1.-)
- O2 + Reduced flavin + (11R)-dihydroartemisinic aldehyde <=> H2O + 2 H+ + Flavin + dihydroarteannuic acid (rxn44752)
- H2O + NAD + (11R)-dihydroartemisinic aldehyde => NADH + 2 H+ + dihydroarteannuic acid (rxn54911)
Consumed in:
- O2 + dihydroarteannuic acid => dihydroartemisinic acid hydroperoxide (rxn24585)